MNXR163776: sterol 14alpha-demethylase (ferredoxin)

Reaction: 2 a reduced ferredoxin [iron-sulfur] cluster (MNXM169) + H(+) (MNXM1) + O2 (MNXM735438) + 14alpha-Formylsteroid (MNXM814703) = 2 an oxidized ferredoxin [iron-sulfur] cluster (MNXM178) + formate (MNXM39) + Delta14-Steroid (MNXM814701) + H2O (WATER)
Mass and charge balanced.
Compounds:
- a reduced ferredoxin [iron-sulfur] cluster (MNXM169; metacycM:Reduced-ferredoxins), Fe2S2*8, charge 1, SMILES [*][*][Fe+2]1([*][*])[S-2][Fe+3]([*][*])([*][*])[S-2]1
- H(+) (MNXM1; mnx:PROTON), H, charge 1, SMILES [H+]
- O2 (MNXM735438; chebi:15379), O2, charge 0, SMILES O=O
- 14alpha-Formylsteroid (MNXM814703; keggC:C21921), C20H32O, charge 0, SMILES CC12CCCCC1CCC1C2CCC2(C)CCC[C@@]12C=O
- an oxidized ferredoxin [iron-sulfur] cluster (MNXM178; metacycM:Oxidized-ferredoxins), Fe2S2*8, charge 2, SMILES [*][*][Fe+3]1([*][*])[S-2][Fe+3]([*][*])([*][*])[S-2]1
- formate (MNXM39; chebi:15740), CHO2, charge -1, SMILES [H]C(=O)[O-]
- Delta14-Steroid (MNXM814701; keggC:C21919), C19H30, charge 0, SMILES CC12CCC=C1C1CCC3CCCCC3(C)C1CC2
- H2O (WATER; mnx:WATER), H2O, charge 0, SMILES [H]O[H]
EC numbers: 1.14.15.36 (sterol 14alpha-demethylase (ferredoxin))

The same reaction in each source database:
- KEGG R12322: 14alpha-Formylsteroid + 2 Reduced ferredoxin + 2 H+ + Oxygen <=> Delta14-Steroid + Formate + 2 Oxidized ferredoxin + H2O
